EC 5.4.99.11: isomaltulose synthase (BRENDA) (part 1 of 4)
Reaction: sucrose = 6-O-alpha-D-glucopyranosyl-D-fructofuranose
Class: Isomerases > Intramolecular transferases > Transferring other groups
Synonyms: Synthase, isomaltulose, Isomaltulose synthetase, Sucrose alpha-glucosyltransferase, Trehalulose synthase, alpha-Glucosyltransferase, Sucrose 6-glucosylmutase, Sucrose mutase, isomaltulose synthase, PalI, sucrose isomerase, alpha-glycosyl transferase, MutB, SmuA, SIase, NX-5, Avin_08330, AZOG, esi, Pall, PdSIase

Protein in Serratia plymuthica: studied in [McAllister 1990, Park 1992, de Oliva-Neto 2009, Mu 2014]; Z12 [Egerer 1994]; sucrose isomerase SmuA additionally produces alpha-D-glucopyranosyl-1,1-D-fructofuranose from sucrose [Ravaud 2006]; smuA (D0VX20) [Ravaud 2009, Duan 2016]; smuA (D0VX20) (gene smuA) [Goerl 2012]; smuA (D0VX20) (i.e. Protaminobacter rubrum CBS 574.77, gene smuA) [Goulter 2012]
Reaction and mechanism in Serratia plymuthica: Sucrose = 6-O-alpha-D-glucopyranosyl-D-fructofuranose (Glu295 plays a role as the general acid catalyst to protonate the oxygen of the glycosidic linkage for substrate hydrolysis, the Odelta2 of Asp241 acts as the nucleophile to attack the C1 of the D-glucosyl and forms a bond with C1 to obtain beta-glucosyl-enzyme intermediate, and the isomaltulose is produced when the O-6 of the hydrolysis product D-fructose nucleophilically binds to the C1 of the D-glucosyl group of the intermediate) [Mu 2014]
Natural substrates and products in Serratia plymuthica: the enzyme catalyzes the isomerization of sucrose (alpha-D-glucosylpyranosyl-1,2-beta-D-fructofuranose) to trehalulose (alpha-D-glucosylpyranosyl-1,1-D-fructofuranose) and isomaltulose (alpha-D-glucosylpyranosyl-1,6-D-fructofuranose) [Goerl 2012]; sucrose -> 6-O-alpha-D-Glucopyranosyl-D-fructofuranose [Goerl 2012]; sucrose -> 1-O-alpha-D-glucopyranosyl-D-fructofuranose + alpha-D-glucosylpyranosyl-1,6-D-fructofuranose [Goerl 2012, Goulter 2012]; sucrose <=> 6-O-alpha-D-Glucopyranosyl-D-fructofuranose [Mu 2014, Duan 2016]
Substrates and products in Serratia plymuthica: sucrose -> 6-O-alpha-D-Glucopyranosyl-D-fructofuranose [McAllister 1990]; sucrose -> 6-O-alpha-D-Glucopyranosyl-D-fructofuranose (i.e. beta-D-glucopyranosyl-D-fructofuranose; product: isomaltulose + glucose,fructose 1,1'-disaccharide) [Egerer 1994]; saccharose -> isomaltulose [Park 1992]; sucrose -> palatinose [Park 1992]; sucrose -> alpha-D-glucopyranosyl-1,1-D-fructofuranose (product: plus small amounts of glucose, fructose and eventually isomaltose as by-products) [Ravaud 2006]; sucrose -> isomaltulose (product: 89-94% yield) [de Oliva-Neto 2009]; sucrose -> alpha-D-glucosylpyranosyl-1,6-D-fructofuranose [Ravaud 2009]; sucrose -> 6-O-alpha-D-Glucopyranosyl-D-fructofuranose (isomerization of sucrose to isomaltulose is a highly efficient reaction, the formation of the beta-glucopyranosyl-enzyme complex followed by the nucleophilic attack of the 6'-OH group of fructose is concerted) [Goerl 2012]; sucrose -> 1-O-alpha-D-glucopyranosyl-D-fructofuranose + alpha-D-glucosylpyranosyl-1,6-D-fructofuranose (activity involves residues D241, E295, H368, and D369) [Goerl 2012]; the enzyme catalyzes the enzymatic rearrangement of the alpha-1,2 linkage between glucose and fructose to an alpha-1,6 linkage (producing isomaltulose) or alpha-1,4 linkage (producing trehalulose). In addition, the enzyme hydrolyzes sucrose to produce small amounts of glucose and fructose monosaccharides [Mu 2014]
Activators (+) in Serratia plymuthica: sucrose (the production of isomaltulose with alginate-immobilized Protaminobacter rubrum at 30 °C is influenced by sucrose concentration. Isomaltulose yields above 90% in 8 h are reached in 40-65% sucrose solutions, and yields up to 82% in 24 h were obtained with 70% sucrose. At higher concentrations (75%) a significant decrease in the isomaltulose yield (42.7-55%) is observed) [de Oliva-Neto 2009]
Inhibitors (-) in Serratia plymuthica: Glutaraldehyde (inactivation can be buffered by adding monoamines) [Egerer 1994]; Glutaraldehyde (the application of 1 or 2% glutaraldehyde after immobilization of Protaminobacter rubrum in alginate results in the complete destruction of the isomaltulose synthase activity) [de Oliva-Neto 2009]; deoxynojirimycin [Ravaud 2009]
Ki in Serratia plymuthica: 0.01 mM for deoxynojirimycin [Ravaud 2009]
KM in Serratia plymuthica: 32 mM for sucrose (pH 5.5, 25°C) [Ravaud 2006]; Michaelis-Menten kinetics of wild-type and mutant enzymes, overview [Goerl 2012]; 0.022 mM for sucrose (pH 7.0, 30°C, recombinant wild-type enzyme) [Goerl 2012]; 0.0324 mM for sucrose (pH and temperature not specified in the publication, recombinant enzyme) [Mu 2014]; 0.065 mM for sucrose (native enzyme, pH not specified in the publication, 30°C) [Mu 2014]; 26.8 mM for sucrose (recombinant mutant E175N/K576D, pH 6.0, 30°C) [Duan 2016]; 28.1 mM for sucrose (recombinant mutant E175N pH 6.0, 30°C) [Duan 2016]; 29.5 mM for sucrose (recombinant mutant K576D, pH 6.0, 30°C) [Duan 2016]; 30.1 mM for sucrose (recombinant wild-type enzyme, pH 6.0, 30°C) [Duan 2016]
kcat in Serratia plymuthica: 0.2 s-1 for sucrose (pH 7.0, 30°C, purified recombinant mutant F297A+P) [Goerl 2012]; 1.3 s-1 for sucrose (pH 7.0, 30°C, purified recombinant mutant F297A) [Goerl 2012]; 3.8 s-1 for sucrose (pH 7.0, 30°C, purified recombinant mutant R333K) [Goerl 2012]; 30 s-1 for sucrose (pH 7.0, 30°C, recombinant wild-type enzyme) [Goerl 2012]; 992.8 s-1 for sucrose (recombinant wild-type enzyme, pH 6.0, 30°C) [Duan 2016]; 1014.3 s-1 for sucrose (recombinant mutant K576D, pH 6.0, 30°C) [Duan 2016]; 1055.8 s-1 for sucrose (recombinant mutant E175N/K576D, pH 6.0, 30°C) [Duan 2016]; 1280.3 s-1 for sucrose (recombinant mutant E175N pH 6.0, 30°C) [Duan 2016]
kcat/KM in Serratia plymuthica: 1.4 mM-1 s-1 for sucrose (pH 7.0, 30°C, recombinant wild-type enzyme) [Goerl 2012]; 1301 mM-1 s-1 for sucrose (pH and temperature not specified in the publication, recombinant enzyme) [Mu 2014]; 33 mM-1 s-1 for sucrose (recombinant wild-type enzyme, pH 6.0, 30°C) [Duan 2016]; 34.4 mM-1 s-1 for sucrose (recombinant mutant K576D, pH 6.0, 30°C) [Duan 2016]; 39.4 mM-1 s-1 for sucrose (recombinant mutant E175N/K576D, pH 6.0, 30°C) [Duan 2016]; 45.6 mM-1 s-1 for sucrose (recombinant mutant E175N pH 6.0, 30°C) [Duan 2016]
Specific activity in Serratia plymuthica: 65.3 µmol/min/mg (sucrose) [McAllister 1990]; 500 µmol/min/mg (pH 5.5, 25°C) [Ravaud 2006]; the specific activity of the Protaminobacter rubrum immobilized pellets in calcium alginate at 30°C range from 1.6 to 4.0 g isomaltulose/g pellet/h, respectively with 70% and 65% sucrose solution, while in lower sucrose concentration have higher specific activities presumably due to substrate inhibition of the isomaltulose synthase in higher sucrose concentrations [de Oliva-Neto 2009]; 0.0072 µmol/min/mg (pH 7.0, 30°C, purified recombinant mutant F297A+P) [Goerl 2012]; 0.046 µmol/min/mg (pH 7.0, 30°C, purified recombinant mutant F297A) [Goerl 2012]; 0.14 µmol/min/mg (pH 7.0, 30°C, purified recombinant mutant R333K) [Goerl 2012]; 1.1 µmol/min/mg (pH 7.0, 30°C, purified recombinant wild-type enzyme) [Goerl 2012]; 120 µmol/min/mg (native enzyme, pH not specified in the publication, 30°C) [Mu 2014]; 957.5 µmol/min/mg (purified recombinant wild-type enzyme, pH 6.0, 30°C, substrate sucrose) [Duan 2016]; 1017.6 µmol/min/mg (purified recombinant mutant E175N pH 6.0, 30°C, substrate sucrose) [Duan 2016]; 1045.7 µmol/min/mg (purified recombinant mutant K576D, pH 6.0, 30°C, substrate sucrose) [Duan 2016]; 1218.9 µmol/min/mg (purified recombinant mutant E175N/K576D, pH 6.0, 30°C, substrate sucrose) [Duan 2016]
Function in Serratia plymuthica: enzyme-substrate complex, docking study with sucrose and fructose [Goerl 2012]; the unique RLDRD motif is located in a loop adjacent to the active site cleft and is determined to play an important role in the isomerization process and in the control of product specificity [Mu 2014]; physiological function (physiological functions of isomaltulose and biochemical properties of sucrose isomerases, as well as biological isomaltulose production from sucrose using sucrose isomerase, overview) [Mu 2014]; proteins AS9 PalI and SmuA differ in only one amino acid, structure of the wild-type sucrose isomerases is obtained by single point mutation through pymol using the crystal structure of SmuA from Protaminobacter rubrum strain CBS 547.77 (PDB ID 3GBD). Homology models of structures of the mutant sucrose isomerases are constructed based on the crystal structure of SmuA, using the EMBL-EBI server [Duan 2016]
Localisation in Serratia plymuthica: intracellular [McAllister 1990]
Variants in Serratia plymuthica: E428D (site-directed mutagenesis, the mutant shows highly reduced activity compared to the wild-type enzyme) [Goerl 2012]; F297A (site-directed mutagenesis, the mutant shows reduced activity compared to the wild-type enzyme) [Goerl 2012]; F297P (site-directed mutagenesis, the mutant shows reduced activity compared to the wild-type enzyme) [Goerl 2012]; F297P/R333K (site-directed mutagenesis, the mutant shows highly reduced activity compared to the wild-type enzyme) [Goerl 2012]; F321A (site-directed mutagenesis, the mutant shows only hydrolytic activity) [Goerl 2012]; F321A/F319A (site-directed mutagenesis, the mutant shows highly reduced activity compared to the wild-type enzyme) [Goerl 2012]; engineering of the enzyme to exhibit isomelezitose synthase activity for production of the probiotically nutrial component, overview [Goerl 2012]; R333K (site-directed mutagenesis, the mutant shows reduced activity compared to the wild-type enzyme) [Goerl 2012]; R456K (site-directed mutagenesis, inactive mutant) [Goerl 2012]; immobilization of cells expressing the recombinant wild-type enzyme on alginate cell pellets for isomaltulose production, overview. The operational stability and enzyme half-life are significantly improved [Mu 2014]; immobilization of cells expressing the wild-type enzyme on alginate cell pellets for isomaltulose production, overview. The operational stability and enzyme half-life are significantly improved [Mu 2014]; E175N (site-directed mutagenesis, the mutant shows increased activity and exhibits an identical pH optimum and a slightly increased optimal temperature (35°C) compared to wild-type enzyme (30°C)) [Duan 2016]; E175N/K576 (site-directed mutagenesis, the mutant shows increased activity and exhibits an identical pH optimum and a slightly increased optimal temperature (35°C) compared to wild-type enzyme (30°C)) [Duan 2016]; G176D (site-directed mutagenesis, the mutant shows reduced activity compared to wild-type) [Duan 2016]; K174D (site-directed mutagenesis, the mutant shows reduced activity compared to wild-type) [Duan 2016]; K576D (site-directed mutagenesis, the mutant shows increased activity and exhibits an identical pH optimum and a slightly increased optimal temperature (35°C) compared to wild-type enzyme (30°C)) [Duan 2016]; the half-lives of the enzyme mutants E175N, K576D and E175N/K576D are 2.30, 1.78 and 7.65 times greater than that of the wild-type enzyme at 45°C, respectively. The Km values for the E175N, K576D and E175N/K576D mutants decrease by 6.6%, 2.0% and 11.0%, respectively, and their kcat/Km values increase by 38.2%, 4.2% and 19.4%, respectively, compared with those of the wild-type enzyme. After optimizing the conditions for isomaltulose production at 45°C, the E175N, K576D and E175N/K576D mutants display slightly improved isomaltulose yields, compared with the wild-type enzyme. The catalytic efficiencies (kcat/Km values) of E175N, K576D and E175N/K576D are increased by 38.2%, 4.2% and 19.4%, respectively [Duan 2016]
Variants in Serratia plymuthica: N577K (site-directed mutagenesis, the mutant's activity is similar to the wild-type enzyme) [Duan 2016]; S575D (site-directed mutagenesis, the mutant's activity is similar to the wild-type enzyme) [Duan 2016]
Subunits in Serratia plymuthica: x * 67300, SDS-PAGE [Ravaud 2006]; x * 65000, native enzyme [Mu 2014]; x 67560, sequence calculation, x * 65000, recombinant enzyme, SDS-PAGE [Duan 2016]
Molecular weight in Serratia plymuthica: 79500 Da (gel filtration) [McAllister 1990]; 67300 Da (x * 67300, SDS-PAGE) [Ravaud 2006]
pH optimum in Serratia plymuthica: 6 [McAllister 1990]; 5.8 [Park 1992]; 7 (assay at) [Goerl 2012]; 6 (recombinant wild-type and mutant enzymes) [Duan 2016]
pH range in Serratia plymuthica: 4-9 (pH profiles of wild-type and mutant enzymes, overview) [Duan 2016]
Temperature optimum in Serratia plymuthica: 30 °C [McAllister 1990, Mu 2014]; 40 °C [Park 1992]; 30 °C (assay at) [Goerl 2012]; 30 °C (recombinant wild-type enzyme) [Duan 2016]; 35 °C (recombinant enzyme mutants E175N, K576D, and E175N/K576D) [Duan 2016]
Temperature range in Serratia plymuthica: 20-50 °C (temperature profiles of wild-type and mutant enzymes, overview) [Duan 2016]
pI in Serratia plymuthica: 9 [Mu 2014]; 6.86 (sequence calculation) [Duan 2016]
Thermal stability in Serratia plymuthica: 30 °C (stable for 2 weeks) [McAllister 1990]; 45 °C (at 45°C and pH 6.0, the half-life of wild-type enzyme is 39.2 minutes. Whereas, the half-lives of mutants E175N, K576D, and E175N/K576D are 90.2 minutes, 69.8 minutes, and 300 minutes, respectively, which are 2.30, 1.78 and 7.65 times greater than that of the wild-type enzyme) [Duan 2016]
Stability in Serratia plymuthica: the isomaltulose synthase immobilized only with alginate remains stable for eight 24 h batch cycles or 192 h total time [de Oliva-Neto 2009]
Storage in Serratia plymuthica: 30°C, stable for 2 weeks [McAllister 1990]
Crystal structure in Serratia plymuthica: native enzyme, crystals belong to space group P212121 and diffract to 1.95 A resolution [Ravaud 2006]; in complex with deoxynojirimycin, sitting drop vapor diffusion method, using [Ravaud 2009]; crystal structure determination, PDB IDs GBD and GBE, with ethylene glycol, citrate, 1,2-ethanediol, and 1-deoxynojirimycin as interacting compounds [Mu 2014]
Cloning in Serratia plymuthica: expression in Escherichia coli [Ravaud 2006]; gene smuA, sequence comparison, expression of wild-type and mutant enzymes [Goerl 2012]; gene smuA, DNA and amino acid sequence determination and analysis, phylogenetic analysis, cloning of full-length gene including the periplasmic signal sequence and expression of wild-type and insertional disruption mutant in Escherichia coli strain BL21 (DE3) [Goulter 2012]; recombinant enzyme expression, Protaminobacter sucrose isomerase is totally susceptible to inactivation and cannot be solubly expressed with a tac vector either but may fold correctly and is effectively expressed from the L-rhamnose-inducible vector [Mu 2014]; gene smuA, synthetic gene, sequence comparisons, recombinant expression of codon-optimized wild-type and mutant enzymes in Escherichia coli strain BL21(DE3), subcloning in Escherichia coli strain JM109 [Duan 2016]
Purification in Serratia plymuthica: purification and immobilization in a single step [Egerer 1994]; recombinant protein [Ravaud 2006]; recombinant enzyme from Escherichia coli strain BL21(DE3) [Goulter 2012]; recombinant wild-type enzyme and mutants E175N, K576D, and E175N/K576D from Escherichia coli strain BL21(DE3) by ammonium sulfate fractionation, dialysis, and cation exchange chromatography, to homogeneity [Duan 2016]
Application in Serratia plymuthica: synthesis (production of palatinose, which is used as a sweetener and as a substitute for sucrose) [Park 1992]; synthesis (immobilized cells of Protaminobacter rubrum strain CBS 574.77 are commonly used for the synthesis of isomaltulose from sucrose on an industrial scale) [Goerl 2012]; food industry (sucrose isomerase activity is used industrially for the conversion of sucrose into isomers, particularly isomaltulose or trehalulose, which have properties advantageous over sucrose for some food uses.The industrial potential may be further enhanced by selection for variants that do not catabolize the sucrose substrate) [Goulter 2012]; in contrast to sucrose, isomaltulose is scarcely fermented by oral microbes and effectively inhibits the formation of water-insoluble glucans, showing that it is particularly suitable as a noncariogenic sucrose replacement [Mu 2014]; synthesis (isomaltulose (alpha-D-glucopyranosyl-1,6-D fructofuranose) is a carbohydrate used as ideal sucrose substitute. Sucrose isomerase is widely used in industries for the production of isomaltulose. The enzyme catalyzes the isomerization of sucrose into isomaltulose and trehalulose and may hydrolyze sucrose to produce small amounts of glucose and fructose) [Mu 2014]
Names used in Serratia plymuthica: SmuA [Ravaud 2009, Goerl 2012]; sucrose isomerase [Ravaud 2009, Goerl 2012, Goulter 2012, Mu 2014, Duan 2016]; Sucrose alpha-glucosyltransferase [Mu 2014]; Trehalulose synthase [Mu 2014]

Protein in Erwinia rhapontici: studied in [Cheetham 1982a, Cheetham 1982b, Cheetham 1985, Cheetham 1987, Korneeva 2008, Ren 2011, Xu 2013, Wu 2016]; D9MPF2 [Li 2011, Li 2013]; D9MPF2, Q6XNK5, palI (Q9AI64) [Mu 2014]
Reaction and mechanism in Erwinia rhapontici: Sucrose = 6-O-alpha-D-glucopyranosyl-D-fructofuranose (intramolecular transglycosylation mechanism in which both glucose and fructose residues appear to be enzyme-bound) [Cheetham 1982b]
Natural substrates and products in Erwinia rhapontici: sucrose -> 6-O-alpha-D-Glucopyranosyl-D-fructofuranose [Korneeva 2008]; the enzyme catalyzes the isomerization of sucrose (alpha-D-glucosylpyranosyl-1,2-beta-D-fructofuranose) to isomaltulose (alpha-D-glucosylpyranosyl-1,6-D-fructofuranose) as the main product, and trehalulose (alpha-D-glucosylpyranosyl-1,1-D-fructofuranose) as minor product, and produces glucose and fructose in residual amounts because of sucrose hydrolysis [Xu 2013]; sucrose -> 1-O-alpha-D-glucopyranosyl-D-fructofuranose + alpha-D-glucosylpyranosyl-1,6-D-fructofuranose (product specificity of enzyme NX-5 towards isomaltulose and the role of the loop330-339 in NX-5 catalysis) [Xu 2013]; sucrose <=> 6-O-alpha-D-Glucopyranosyl-D-fructofuranose [Wu 2016, Mu 2014]
Substrates and products in Erwinia rhapontici: sucrose -> 6-O-alpha-D-Glucopyranosyl-D-fructofuranose [Cheetham 1982a, Cheetham 1987]; sucrose -> 6-O-alpha-D-Glucopyranosyl-D-fructofuranose (ir; product: i.e. isomaltulose, i.e. palatinose , formation of isomaltulose and a second alpha-1,1-linked disaccharide, trehalulose, by hydrolysis of sucrose followed by reaction of glucose with the C-6 and C-1 positions of the fructofuranose respectively) [Cheetham 1982b]; sucrose -> 6-O-alpha-D-Glucopyranosyl-D-fructofuranose (the enzyme is sucrose-specific; product: i.e. isomaltulose, i.e. palatinose , formation of isomaltulose and a second alpha-1,1-linked disaccharide, trehalulose, by hydrolysis of sucrose followed by reaction of glucose with the C-6 and C-1 positions of the fructofuranose respectively) [Cheetham 1982b]; sucrose -> 6-O-alpha-D-Glucopyranosyl-D-fructofuranose (product: isomaltulose + alpha 1,1-linked disaccharide) [Cheetham 1985]; sucrose -> isomaltulose (99% conversion) [Li 2011]; sucrose -> isomaltulose + trehalulose [Ren 2011]; sucrose -> 1-O-alpha-D-glucopyranosyl-D-fructofuranose + alpha-D-glucosylpyranosyl-1,6-D-fructofuranose (product specificity of enzyme NX-5 towards isomaltulose and the role of the loop330-339 in NX-5 catalysis; product: main product isomaltulose, i.e. alpha-D-glucopyranosyl-1,6-D-fructofuranose or palatinose, and by-product trehalulose, i.e. alpha-D-glucopyranosyl-1,1-D-fructofuranose are two structural isomers of sucrose) [Xu 2013]; the enzyme catalyzes the enzymatic rearrangement of the alpha-1,2 linkage between glucose and fructose to an alpha-1,6 linkage (producing isomaltulose) or alpha-1,4 linkage (producing trehalulose). In addition, the enzyme hydrolyzes sucrose to produce small amounts of glucose and fructose monosaccharides [Mu 2014]
Metals and ions in Erwinia rhapontici: Ca2+ (stimulates) [Li 2011]; Mg2+ and Zn2+ show no significant influence on enzyme activity [Li 2011]; Mg2+ (109.5% activity at 5 mM) [Ren 2011]; Mn2+ (119.1% activity at 5 mM) [Ren 2011]; Ca2+ (required) [Li 2013]
Inhibitors (-) in Erwinia rhapontici: Ca2+ (20-30% inhibition at 1 mM) [Li 2011]; Co2+ (20-30% inhibition at 1 mM) [Li 2011]; Cu2+ (20-30% inhibition at 1 mM) [Li 2011]; EDTA (18% inhibition at 5 mM) [Li 2011]; Zn2+ (20-30% inhibition at 1 mM) [Li 2011]; Ca2+ (8.3% residual activity at 5 mM) [Ren 2011]; Ag+ (inactivation) [Mu 2014]; Hg2+ (inactivation) [Mu 2014]
KM in Erwinia rhapontici: 257 mM for sucrose (in 50 mM PBS (pH 6.0), at 30°C) [Li 2011]; 222 mM for sucrose (in 25 mM PBS (pH 5.8), at 30°C) [Ren 2011]; 0.246 mM for sucrose (immobilized recombinant enzyme, pH 6.0, 30°C) [Wu 2016]; 0.26 mM for sucrose (free recombinant enzyme, pH 6.0, 30°C) [Wu 2016]; 0.2 mM for sucrose (recombinant enzyme, pH not specified in the publication, 30°C) [Mu 2014]; 0.222 mM for sucrose (pH not specified in the publication, 30°C, native enzyme) [Mu 2014]; 0.257 mM for sucrose (pH not specified in the publication, 30°C, recombinant enzyme) [Mu 2014]; 0.28 mM for sucrose (pH not specified in the publication, 30°C, native enzyme) [Mu 2014]
Specific activity in Erwinia rhapontici: 280 µmol/min/mg (sucrose) [Cheetham 1982b]; 210 µmol/min/mg [Korneeva 2008]; 2 µmol/min/mg (crude extract, in 25 mM PBS (pH 5.8), at 30°C) [Ren 2011]; 427.1 µmol/min/mg (after 213.6fold purification, in 25 mM PBS (pH 5.8), at 30°C) [Ren 2011]; 6 µmol/min/mg (free recombinant enzyme, pH 6.0, 30°C) [Wu 2016]; 71.58 µmol/min/mg (immobilized recombinant enzyme, pH 6.0, 30°C) [Wu 2016]; 423 µmol/min/mg (pH not specified in the publication, 30°C, native enzyme) [Mu 2014]
Function in Erwinia rhapontici: structural basis for the product specificity of NX-5, docking of fructofuranose and fructopyranose into the active site of the enzyme mutant D241A-glucose complex, molecular dynamics simulations, molecular mechanism controlling sucrose isomer formation, overview. Phe297 and Phe321 in enzyme NX-5 form an aromatic clamp near the entrance of the active pocket. Residues Asp102, His145, Arg239, His368, Asp369, Glu428, and Arg456 are responsible for sucrose binding and residues Asp241 (the nucleophile) and Glu295 (the acid catalyst) are crucial for sucrose hydrolysis. The active site pocket is stabilized by the salt bridge interactions between Arg239-Asp241, Asp102-Arg456 and Asp369-Arg456. Residues Arg325 and Arg328 are located in the325RLDRD329 motif and play roles in the product specificity [Xu 2013]; physiological function (physiological functions of isomaltulose and biochemical properties of sucrose isomerases, as well as biological isomaltulose production from sucrose using sucrose isomerase, overview) [Mu 2014]
Localisation in Erwinia rhapontici: periplasm [Cheetham 1982b, Cheetham 1985]
Source tissue in Erwinia rhapontici: optimization of enzyme production from native free cells, culture conditions optimization, overview [Mu 2014]
Variants in Erwinia rhapontici: immobilization of Escherichia coli strain BL21(DE3) cells recombinantly expressing the enzyme by sodium alginate and CaCl2 solution in untreated cane molasses and corn steep liquor medium for enzyme production and isomaltulose production [Li 2013]; D241A (site-directed mutagenesis, glucose binding structure in comparison to the wild-type enzyme by crystal structure analysis) [Xu 2013]; E295Q (site-directed mutagenesis, sucrose binding structure in comparison to the wild-type enzyme by crystal structure analysis) [Xu 2013]; F297A (site-directed mutagenesis, the mutant shows an altered product ratio of trehalulose and isomaltulose compared to the wild-type enzyme) [Xu 2013]; F321A (site-directed mutagenesis, the mutant shows an altered product ratio of trehalulose and isomaltulose compared to the wild-type enzyme) [Xu 2013]; mutations of the loop region of enzyme NX-5 result in significant changes of the product ratio between isomaltulose and trehalulose [Xu 2013]; R325D (site-directed mutagenesis, the mutant shows an altered product ratio of trehalulose and isomaltulose compared to the wild-type enzyme) [Xu 2013]; R328D (site-directed mutagenesis, the mutant shows an altered product ratio of trehalulose and isomaltulose compared to the wild-type enzyme) [Xu 2013]; R335H/R336T/K337I/D338P (site-directed mutagenesis, glucose binding structure in comparison to the wild-type enzyme by crystal structure analysis) [Xu 2013]; bioinspired production of antibacterial sucrose isomerase-sponge for the synthesis of isomaltulose, enzyme immobilization, method development, optimization, and evaluation, overview. The enzyme is immobilized on a epsilon-poly-L-lysine (epsilons-PL)-gelatin sponge as matrix is produced by the lyophilizing method, using water as a porogen. The carboxyl groups of gelatin are activated by 1-ethyl-3-(3-dimethylaminopropyl)-carbodiimide (EDC) and N-hydroxysuccinimide (NHS) to form reactive NHS esters, which can promote the rate of the synthesis reaction to form a stable amide bond. Then the esters react with amine groups of epsilon-PL to form peptide bonds. Through a series of cross-linking reactions, gelatin and epsilon-PL form a sponge. The affinity of immobilized enzyme SIase to substrate is basically unchanged. Immobilized SIase still exhibits more than 90% sucrose conversion after 13 consecutive cycles, which indicates that it has a good operational stability. Furthermore, the immobilized SIase has the potential for isomaltulose production, with 200 g/l sucrose solution as its substrate in the food industry. Isomaltulose is isolated in 83.58% yield and high purity (97.3%). epsilon-Poly-L-lysine (epsilon-PL), is an ideal carrier for enzyme immobilization and has attracted considerable attention because of its good biocompatibility, antimicrobial activity, and non-toxic characteristic. The loose and porous structures of epsilon-PL-gelatin sponge are critical for ensuring relatively high catalytic efficiency [Wu 2016]
Variants in Erwinia rhapontici: immobilization of cells expressing the recombinant wild-type enzyme, and mutant BN 68069 cells, on alginate cell pellets for isomaltulose production, overview. The operational stability and enzyme half-life are significantly improved [Mu 2014]; immobilization of cells expressing the wild-type enzyme on alginate cell pellets for isomaltulose production, overview. The operational stability and enzyme half-life are significantly improved [Mu 2014]
Subunits in Erwinia rhapontici: x * 66000, SDS-PAGE [Li 2011]; monomer (1 * 65000, SDS-PAGE) [Ren 2011]; enzyme structural analysis, overview [Xu 2013]; x * 65600, native enzyme, x * 66000, recombinant enzyme [Mu 2014]
Molecular weight in Erwinia rhapontici: 80000 Da (determined by SDS-PAGE, in the range of 70-80 kDa) [Korneeva 2008]; 66000 Da (x * 66000, SDS-PAGE) [Li 2011]; 65000 Da (1 * 65000, SDS-PAGE) [Ren 2011]; 65600 Da (gel filtration) [Ren 2011]
pH optimum in Erwinia rhapontici: 6 [Korneeva 2008, Ren 2011]; 5 [Li 2011]; 6 (assay at) [Xu 2013]; 5.5 (immobilized recombinant enzyme) [Wu 2016]; 6 (free recombinant enzyme) [Wu 2016]
pH range in Erwinia rhapontici: 6-7 [Korneeva 2008]; 4-9 (89%, 86%, 80%, 34%, and 30% of maximum activity at pH 4.0, pH 6.0, pH 7.0, pH 8.0, and pH 9.0) [Li 2011]; 4-10 (the activity diminishes significantly at a pH above 9.0 or below 5.0, and completely inactivates at pH 10.0) [Ren 2011]; 4-8 (and above, the immobilized enzyme retains over 50% of its relative activity) [Wu 2016]; 5-8 (the free enzyme retains over 50% of its relative activity) [Wu 2016]
Temperature optimum in Erwinia rhapontici: 30 °C [Korneeva 2008, Li 2011, Ren 2011, Mu 2014]; 30 °C (assay at) [Xu 2013]; 30 °C (free recombinant enzyme) [Wu 2016]; 40 °C (immobilized recombinant enzyme) [Wu 2016]; 30 °C (native and recombinant enzyme) [Mu 2014]
Temperature range in Erwinia rhapontici: 20-50 °C (more than 70% of the initial activity remaining between 20 and 50°C) [Ren 2011]
pI in Erwinia rhapontici: 6 (isoelectric focusing) [Ren 2011]; 6 (native enzyme) [Mu 2014]
pH stability in Erwinia rhapontici: 5-7 (the enzyme retains more than 60% of its original activity over a range of pH 5.0-7.0 at 30°C for 24 h) [Ren 2011]; 4.5-8 (the immobilized enzyme retains more than 80% of its relative activity at pH 4.5-8.0) [Wu 2016]; 5-7.5 (the free enzyme retains more than 80% of its relative activity at pH 5.0-7.5) [Wu 2016]
Thermal stability in Erwinia rhapontici: 30-60 °C (the enzyme is stable for longer than 48 h at 30°C. The stability of the enzyme decreases drastically at 50°C and 60°C with a half-life duration of 90 min and 5 min, respectively) [Li 2011]; 60 °C (no activity at 60°C after 30 min) [Ren 2011]
Storage in Erwinia rhapontici: 30°C, purified enzyme in 25 mM PBS (pH 5.8), 2 weeks, 35% loss of activity [Ren 2011]; 4°C, purified enzyme in 25 mM PBS (pH 5.8), 2 weeks, 23% loss of activity [Ren 2011]
Crystal structure in Erwinia rhapontici: wild-type NX-5 and enzyme mutant complexes E295Q-sucrose and D241A-glucose, sitting drop vapor diffusion method, mixing of 0.001 ml of 10 mg/ml protein solution with 0.001 ml of reservoir solution containing 0.1 M trisodium citrate, pH 5.6, 0.2 M ammonium acetate, and 30% PEG 4000, and for sucrose-complexed mutant enzyme crystal 20 mM sucrose, 0.1 M bicine, pH 9.0, and 30% PEG 6000. The D241A-glucose complex and R335H/R336T/K337I/D338P-glucose complex are co-crystallized in the presence of 20 mM sucrose, 0.1 M sodium cacodylate, pH 6.5, and 29% PEG 8000, 20°C, 3-5 days, X-ray diffraction structure determination and analysis at 1.70 A, 1.70 a, and 2.00 A resolutions, respectively [Xu 2013]
Cloning in Erwinia rhapontici: expressed in Escherichia coli BL21(DE3) cells [Li 2011]; recombinant expression in Escherichia coli strain BL21(DE3) periplasmic space using vector pET22b-palI, usage of untreated cane molasses and corn steep liquor for Escherichia coli fermentation [Li 2013]; expression of His-tagged wild-type and mutant enzymes in Escherichia coli strain BL21(DE3) [Xu 2013]; recombinant enzyme expression [Mu 2014]; recombinant enzyme expression from tac vector [Mu 2014]
Purification in Erwinia rhapontici: using subsequently a Sephadex G-25, a DEAE-cellulose and a Sephadex G-75 column [Korneeva 2008]; Ni-NTA column chromatography [Li 2011]; ammonium sulfate precipitation, DEAE-Sepharose column chromatography, SP-Sepharose column chromatography, and Sephacryl S-300 gel filtration [Ren 2011]; recombinant His-tagged wild-type and mutant enzymes from Escherichia coli strain BL21(DE3) by nickel affinity chromatograhy and gel filtration [Xu 2013]
Application in Erwinia rhapontici: synthesis formation of isomaltulose by immobilized Erwinia rhapontici cells Erwinia rhapontici [Cheetham 1982a]; synthesis (formation of isomaltulose by immobilized Erwinia rhapontici cells) [Cheetham 1985, Cheetham 1987]; food industry (isomaltulose is widely used as sucrose substitute in diet and diabetes products) [Korneeva 2008]; synthesis (isomaltulose production by the enzyme roduced from immobilized of Escherichia coli cells recombinantly expressing the enzyme, method overview) [Li 2013]; in contrast to sucrose, isomaltulose is scarcely fermented by oral microbes and effectively inhibits the formation of water-insoluble glucans, showing that it is particularly suitable as a noncariogenic sucrose replacement [Mu 2014]; synthesis (isomaltulose (alpha-D-glucopyranosyl-1,6-D fructofuranose) is a carbohydrate used as ideal sucrose substitute. Sucrose isomerase is widely used in industries for the production of isomaltulose. The enzyme catalyzes the isomerization of sucrose into isomaltulose and trehalulose and may hydrolyze sucrose to produce small amounts of glucose and fructose) [Mu 2014]
Names used in Erwinia rhapontici: alpha-glycosyl transferase [Korneeva 2008]; isomaltulose synthase [Korneeva 2008]; sucrose isomerase [Korneeva 2008, Li 2011, Ren 2011, Li 2013, Xu 2013, Wu 2016, Mu 2014]; SIase [Li 2011, Ren 2011, Li 2013, Xu 2013, Wu 2016]; NX-5 [Xu 2013]; Sucrose alpha-glucosyltransferase [Mu 2014]; Trehalulose synthase [Mu 2014]

References:
[Cheetham 1982a] Cheetham, P.S.J.; Imber, C.E.; Isherwood, J. The formation of isomaltulose by immobilized Erwinia rhapontici (1982), Nature, 299, 628-631.
[Cheetham 1982b] Cheetham, P.S.J. The extraction and mechanism of a novel isomaltulose-synthesizing enzyme from Erwinia rhapontici (1982), Biochem. J., 220, 213-220.
[McAllister 1990] McAllister, M.; Kelly, C.T.; Doyle, E.; Fogarty, W.M. The isomaltoluse synthesising enzyme of Serratia plymuthica (1990), Biotechnol. Lett., 12, 667-672.
[Egerer 1994] Egerer, P. Downstream processing of sucrose 6-glucosylmutase and production of isomaltulose, a non-cariogenic, low-caloric sweetener (1994), Hindustan Antibiot. Bull., 36, 65-77.
[Cheetham 1985] Cheetham, P.S.J.; Garrett, C.; Clark, J. Isomaltulose production using immobilized cells (1985), Biotechnol. Bioeng., 27, 471-481.
[Cheetham 1987] Cheetham, P.S.J. Production of isomaltulose using immobilized microbial cells (1987), Methods Enzymol., 136, 432-454.
[Park 1992] Park, Y.K.; Uekane, R.T.; Pupin, A.M. Conversion of sucrose to isomaltose by microbial glucosyltransferase (1992), Biotechnol. Lett., 14, 547-551.
[Ravaud 2006] Ravaud, S.; Watzlawick, H.; Haser, R.; Mattes, R.; Aghajari, N. Overexpression, purification, crystallization and preliminary diffraction studies of the Protaminobacter rubrum sucrose isomerase SmuA (2006), Acta Crystallogr. Sect. F, F62, 74-76.
[Korneeva 2008] Korneeva, O.S.; Bozhko, O.Y.; Mangueva, Z.M. Physiological and biochemical characteristics of an isomaltulose synthase producer Erwinia rhapontici (2008), Appl. Biochem. Microbiol., 44, 566-570.
[de Oliva-Neto 2009] de Oliva-Neto, P.; Menao, P.T. Isomaltulose production from sucrose by Protaminobacter rubrum immobilized in calcium alginate (2009), Biores. Technol., 100, 4252-4256.
[Ravaud 2009] Ravaud, S.; Robert, X.; Watzlawick, H.; Haser, R.; Mattes, R.; Aghajari, N. Structural determinants of product specificity of sucrose isomerases (2009), FEBS Lett., 583, 1964-1968.
[Li 2011] Li, S.; Cai, H.; Qing, Y.; Ren, B.; Xu, H.; Zhu, H.; Yao, J. Cloning and characterization of a sucrose isomerase from Erwinia rhapontici NX-5 for isomaltulose hyperproduction (2011), Appl. Biochem. Biotechnol., 163, 52-63.
[Ren 2011] Ren, B.; Li, S.; Xu, H.; Feng, X.H.; Cai, H.; Ye, Q. Purification and characterization of a highly selective sucrose isomerase from Erwinia rhapontici NX-5 (2011), Bioprocess Biosyst. Eng., 34, 629-637.
[Li 2013] Li, S.; Xu, H.; Yu, J.; Wang, Y.; Feng, X.; Ouyang, P. Enhancing isomaltulose production by recombinant Escherichia coli producing sucrose isomerase: culture medium optimization containing agricultural wastes and cell immobilization (2013), Bioprocess Biosyst. Eng., 36, 1395-1405.
[Goerl 2012] Goerl, J.; Timm, M.; Seibel, J. Mechanism-oriented redesign of an isomaltulose synthase to an isomelezitose synthase by site-directed mutagenesis (2012), ChemBioChem, 13, 149-156.
[Goulter 2012] Goulter, K.C.; Hashimi, S.M.; Birch, R.G. Microbial sucrose isomerases: producing organisms, genes and enzymes (2012), Enzyme Microb. Technol., 50, 57-64.
[Xu 2013] Xu, Z.; Li, S.; Li, J.; Li, Y.; Feng, X.; Wang, R.; Xu, H.; Zhou, J. The structural basis of Erwinia rhapontici isomaltulose synthase (2013), PLoS ONE, 8, e74788.
[Wu 2016] Wu, L.; Qiu, J.; Wu, S.; Liu, X.; Liu, C.; Xu, Z.; Li, S.; Xu, H. Bioinspired production of antibacterial sucrose isomerase-sponge for the synthesis of isomaltulose (2016), Adv. Synth. Catal., 358, 4030-4040 .
[Mu 2014] Mu, W.; Li, W.; Wang, X.; Zhang, T.; Jiang, B. Current studies on sucrose isomerase and biological isomaltulose production using sucrose isomerase (2014), Appl. Microbiol. Biotechnol., 98, 6569-6582 .
[Duan 2016] Duan, X.; Cheng, S.; Ai, Y.; Wu, J. Enhancing the thermostability of Serratia plymuthica sucrose isomerase using B-factor-directed mutagenesis (2016), PLoS ONE, 11, e0149208 .